Kinetic measurements of one enzymatic reaction
Homo sapiens: guanylate kinase (EC 2.7.4.8), GUK1 (Q16774). Source: Identification and isolation on a large scale of guanylate kinase from human erythrocytes. Effects of monophosphate nucleotides of purine analogs (PMID 5163075).
  forward direction; tissue erythrocyte; pH 7.5; Km(8-Azaguanosine-5'-monophosphate) 9.09e-05 M, concentration(ADP) 0.008 M

Reaction: ATP + 8-Azaguanosine-5'-monophosphate <-> ADP + 8-Azaguanosine-5'-diphosphate (SABIO-RK)